inositol phosphorylceramide synthase regulatory subunit
KEGG ortholog K22724
Symbol: KEI1

Functional classification:
- KEGG Orthology (KO) > Not Included in Pathway or Brite > Unclassified: metabolism > Lipid metabolism

Genes in model organisms:
- Saccharomyces cerevisiae (budding yeast): KEI1
- Schizosaccharomyces pombe (fission yeast): kei1

References:
- Sato K et al. Kei1: a novel subunit of inositolphosphorylceramide synthase, essential for its enzyme activity and Golgi localization. Mol Biol Cell 20:4444-57 (2009) PMID:19726565
